Coproporphyrinogens
Mus musculus, Comparative Toxicogenomics Database, MeSH D003305

Interactions in context:
- CPOX protein results in decreased carbamoylation of Coproporphyrinogens (PMID 11248690)
